MNXR109929: R05899

Reaction: 10-Deoxygeniposidic acid = Geniposidic acid
Not balanced or not checked.
Compounds:
- 10-Deoxygeniposidic acid (MNXM6046; chebi:695), C16H22O9, charge 0, SMILES CC1=CC[C@@H]2C(C(=O)O)=CO[C@@H](O[C@@H]3O[C@H](CO)[C@@H](O)[C@H](O)[C@H]3O)[C@H]12
- Geniposidic acid (MNXM739920; chebi:5301), C16H22O10, charge 0, SMILES O=C(O)C1=CO[C@@H](O[C@@H]2O[C@H](CO)[C@@H](O)[C@H](O)[C@H]2O)[C@@H]2C(CO)=CC[C@H]12

The same reaction in each source database:
- KEGG R05899: 10-Deoxygeniposidic acid <=> Geniposidic acid
- ModelSEED rxn04128 (R05899): 10-Deoxygeniposidic acid = Geniposidic acid
